DNAJC30 (Homo sapiens): relations recorded in Comparative Toxicogenomics Database

DNAJC30 is affected by Bisphenol B [PMID 34186270]; FR900359 [PMID 37730182]; aflatoxin B1 [PMID 27153756]; atrazine [PMID 22378314]; avobenzone [PMID 31016361]; benzo[a]pyrene [PMID 27901495]; butanal [PMID 26079696]; cisplatin [PMID 27392435]; copper(II) sulfate [PMID 19549813]; cyclosporin A [PMID 25562108]; iron dichloride [PMID 35984750]; lead(0) [PMID 22313790]; silicon dioxide [PMID 25895662]; urethane [PMID 28818685]; valproic acid [PMID 23179753].